monolignol biosynthesis (part 2 of 3)

Organisms with evidence: Zea mays, Populus trichocarpa, Arabidopsis thaliana, Nicotiana tabacum
Source: PlantCyc 17.0

Reaction steps (part 2 of 3):
8. S-adenosyl-L-methionine + (E)-caffeoyl-CoA => H+ + feruloyl-CoA + S-adenosyl-L-homocysteine (EC 2.1.1.104; CAFFEOYL-COA-O-METHYLTRANSFERASE-RXN)
   enzyme: caffeoyl-CoA 3-O-methyltransferase [Mesembryanthemum crystallinum], encoded by G-27147; activated by Zn2+, Ca2+, Co2+, Mg2+; inhibited by Cu2+; evidence: PMID 12941960, 18342334. Note: The cDNA encoding for a cation (Mg2+) dependent phenylpropanoid and flavonoid O-methyltransferase (PFOMT) was identified by screening a cDNA library generated from irradiated leaves of Mesembryanthemum crystallinum using the caffeoyl-CoA OMT (CCoAOMT) from Stellaria longipes as probe. The gene was recombinant expressed in E. coli, partially purified and catalytic properties of the enzyme determined. Both partially purified native PFOMT and partially purified heterologous PFOMT were functional characterized and confirmed the promiscuous nature of the enzyme(s) with regard to substrate specificity which distinguishes PFOMT from the other members of the more substrate specific class I OMT's. It could be demonstrated that the recombinant PFOMT catalyzed single as well as dual O-methylation(s) with alternating regio-specificity in dependence on the substrates. However, PFOMT catalyzed O-methylation was restricted to the meta-position of aromatic vicinal dihydroxy groups. PFOMT catalyzed the single O-methylation of the flavonoid quercetin to yield isorhamnetin as well as the phenylpropanoids trans-caffeate, 1-O-caffeoyl-β-D-glucose and caffeoyl-CoA to form ferulate, 1-O-feruloyl-β-D-glucose and feruloyl-CoA, respectively. Especially the O-methylation of 1-O-caffeoyl-β-D-glucose is very unique and had not yet been reported. Furthermore, PFOMT catalyzed dual sequential O-methylations of the flavonoids quercetagetin, myricetin and gossypetin generating quercetagetin 3',6-dimethyl ether, syringetin and gossypetin 3',8-dimethyl ether via corresponding monomethylated intermediates which is also a unique feature of the PFOMT compared to other class I OMT's. The PFOMT has been suggested to form a subclade within the class I OMT's based on its broad substrate acceptance and phylogenetic analysis. Using site-directed mutagenesis, in silico docking experiments and crystalized PFOMT the reason behind the broad substrate range catalyzed by the dimeric PFOMT was found to lay in the structure of the N-terminus and a variable loop near the C-terminus. Only small changes in these two regions transformed the broad substrate specificity of the PFOMT into the narrow substrate specificity of a CCoAOMT.
   enzyme: caffeoyl-CoA O-methyltransferase [Oryza sativa], encoded by ROMT-15; evidence: PMID 16412485, 17943312. Note: The ROMT-15 gene was one of 19 genes an O-methyltransferase (OMT) domain found in the rice genome. It was one of only two class I OMTs, which resemble EC 2.1.1.104, caffeoyl-CoA O-methyltransferase. Real-time PCR showed that the gene was expressed in stem and roots more than in other tissues. The gene was later cloned with as a glutathione S-transferase (GST) tag and expressed in Escherichia coli, and the recombinant protein was purified. Assays with potential substrates showed that the enzyme was active with both trans-caffeoyl-CoA and flavonoids. had the highest activity with 7,8-dihydroxyflavone, followed by myricetin, trans-caffeoyl-CoA, luteolin, tricetin, and 5-hydroxyferulate. The enzyme could not utilize the flavanones (2S)-naringenin, (+)-taxifolin and (2S)-eriodictyol, the flavone apigenin, and the flavonol kaempferol, suggesting that 2,3-double bond and hydroxyl groups at positions 3' and 4' are both required for catalytic activity. When acting on most flavonoids, the enzyme catalyzed a 3'-hydroxylation. However, after acting on tricetin and on myricetin, forming selgin and laricitrin, respectively, the enzyme catalyzed the 5'-hydroxylation of the prduct, forming tricin and syringetin, respectively. This activity is known as EC 2.1.1.175, tricin synthase. Unlike the wheat enzyme EC 2.1.1.169, tricetin 3′,4′,5′-O-trimethyltransferase, the enzyme did not catalyze a third hydroxylation reaction on tricin. The activity of the enzyme is metal-dependent, and Mg2+ is the best cation for catalytic activity, followed by Co2+ and Mn2+.
   enzyme: caffeoyl-CoA O-methyltransferase [Arabidopsis thaliana], encoded by CCoAOMT1 (AT4G34050). Note: Arabidopsis plants accumulate scopoletin, predominantly in roots. The caffeoyl-CoA O-methyltransferase, CCoAOMT1 (At4G34050), is involved in producing the precursor feruloyl-CoA. The amount of scopoletin in CCoAOMT1 mutant plant roots was only 30% of the level in wild-type roots. In an in vitro assay of the recombinant CCoAOMT1, caffeoyl-CoA was shown a good substrate. In contrast, the enzyme activity with caffeic acid was only 5% of the activity with caffeoyl-CoA.
   enzyme: Caffeoyl-CoA O-methyltransferase [Medicago sativa], encoded by CAMT_MEDSA; evidence: PMID 11158530. Note: Transgenic alfalfa plants harboring caffeoyl coenzyme A O-methyltransferase (CCoAOMT) cDNA sequences under control of the bean phenylalanine ammonia-lyase PAL2 promoter were generated and characterized. Strong downregulation of CCoAOMT led to reduced lignin levels, a reduction in G units without reduction in S units, and increases in beta-5 linked dimers of G units. Accumulation of soluble caffeic acid beta-d-glucoside were also determined in CCoAOMT downregulated plants. The results suggest that CCoAOMT does not significantly contribute to the 3-O-methylation step in S lignin biosynthesis in alfalfa.
   enzyme: caffeoyl-CoA 3-O methyltransferase [Coffea canephora], encoded by CCoAOMT1. Note: A cDNA clone was isolated from tissues of C. caenophora. The cDNA was recombinantly expresed in E.coli and the protein was purified by GST tag chromatography. The recombinant protein was shown to be a Caffeoyl-CoA 3-O methyltransferase. The transcript levels peak at the green and yellow stages and falling at the red stage and is expressed in all the tissues examined.
   enzyme: caffeoyl-CoA-O-methyltransferase [Capsicum chinense], encoded by CCoAOMT. Note: A cDNA clone was isolated from habanero Capsicum chinense placenta. Transcript accumulation of CCoAOMT was seen in the placental tissue at three different fruit maturity stages. The molecular weight of the protein was determined at 39.6 kDa and it was shown to catalyze the conversion of (E)-caffeoyl-CoA to feruloyl-CoA.
   enzyme: caffeoyl-CoA O-methyltransferase [Arabidopsis thaliana], encoded by AT1G67990; evidence: PMID 19077165. Note: At1G67990 was expressed in E. coli, purified and analyzed for enzyme activity. The recombinant enzyme was found to catalyze the methylation of caffeoyl-CoA, trihydroxyferuloyl spermidine and tricaffeoyl spermidine. Mono- and di-methylated intermediates were identified, in addition to the tri-methylated products. It is noteworthy that although in vitro enzyme assays detected At1G67990 activity with tricaffeoyl spermidine, there may be other unknown methyltransferases involved in the O-methylation of tricaffeoyl spermidine in vivo. This was indicated in At1G67990 RNAi silenced mutants, where trihydroxyferuloyl spermidine was increasingly accumulated, but no accumulation of tricaffeoyl spermidine was found.
   enzyme: caffeoyl-CoA O-methyltransferase [Arabidopsis thaliana], encoded by AT4G26220; evidence: PMID 23416302, 23644174. Note: The CCoAOMT7 (AT4G26220) gene of Arabidopsis thaliana col belongs to a group of Mg2+-dependent low molecular weight (23–27 kDa) methyltransferases with a preference for caffeoyl coenzyme A esters known as CCoAOMTs. The gene was cloned and functionally expressed in Escherichia coli, and the recombinant protein was purified to homogeneity. The purified protein was able to methylate trans-caffeoyl-CoA as expected, but was much more active with luteolin (3-fold) and quercetin (2-fold). The enzyme was also active with the flavanone (2S)-eriodictyol (at half the activity with trans-caffeoyl-CoA). Rather unusally, the enzyme could methylate this substrate at either the 3' or 4' positions,forming homoeriodictyol and (2S)-hesperetin, respectively. The was used as part of an engineered pathway for the production of scopoletin. The recombinant E. coli strain was able to produce 6.6 mg/L scopoletin in 60 h when 1 mM trans-caffeate was fed, indicating that the enzyme is functional in vivo and can utilize the Escherichia coli endogenous S-adenosyl-L-methionine as the methyl donor.
   enzyme: Caffeoyl coenzyme A O-methyltransferase [Linum usitatissimum], encoded by Lus10019841.g. Note: Caffeoyl coenzyme A O-methyltransferase (CCoAOMT, EC 2.1.1.104) down-regulated-flax (Linum usitatissimum) plants were generated using an antisense strategy and functionally characterized. Chemical analyses (acetyl bromide and thioacidolysis) revealed that the lignin quantity was reduced and that the Syringyl/Guaïacyl (S/G) lignin monomer ratio was modified in the non-condensed lignin fraction of two independent down-regulated lines. In addition UV microspectroscopy also indicated that CCoAOMT down-regulation induced changes in xylem cell-wall structure and the lignin fractions. Recombinant flax CCoAOMT protein was produced and its affinity for different potential substrates evaluated. Results indicated that the preferred substrate was caffeoyl coenzyme A, followed by 5-hydroxyconiferaldehyde suggesting that flax CCoAOMT possesses a small, but probably significant 5' methylating activity, in addition to a more usual 3' methylating activity [PMID 19004632].
   follows step 4
9. H+ + feruloyl-CoA + NADPH => coniferaldehyde + NADP+ + coenzyme A (EC 1.2.1.44; RXN-1106)
   enzyme: cinnamoyl-CoA reductase [Arabidopsis thaliana], encoded by CCR1 (AT1G15950); evidence: PMID 11430991, 16153410. Note: There are two CCR encoding genes in Arabidopsis. ccr1 is suggested to be involved in lignification process, whereas ccr2 is involved in disease resistance. irx4 plants, which have a mutation in CCR1, have reduced levels of lignin.
   enzyme: Cinnamoyl CoA-reductase [Panicum virgatum], encoded by Pavirv00069033m; evidence: PMID 19761442. Note: Cinnamoyl CoA reductase (CCR) catalyzes the first step of the phenylpropanoid pathway specifically dedicated to monolignol biosynthesis. Four switchgrass cDNAs encoding putative CCRs were identified by phylogenetic analysis, heterologously expressed in Escherichia coli, and the corresponding enzymes were characterized biochemically. Two cDNAs, PvCCR1 and PvCCR2, encoded enzymes with CCR activity. They are phylogenetically distinct, differentially expressed, and the corresponding enzymes exhibited different biochemical properties with regard to substrate preference. PvCCR1 has higher specific activity and prefers feruloyl CoA as substrate, whereas PvCCR2 prefers caffeoyl and 4-coumaroyl CoAs. Based on its properties and expression pattern, PvCCR1 is probably associated with lignin biosynthesis during plant development.
   enzyme: cinnamoyl-CoA reductase [Capsicum annuum], gene not recorded. Note: The susbstrates and the enzymes cinnamoyl-CoA reductase has been detected in Capsicum annum, and work on purification, characterization and cloning of it is underway.
   enzyme: Feruloyl-CoA reductase [Ginkgo biloba], encoded by HQ901358.1. Note: Cinnamoyl-CoA reductase (CCR) catalyzes key steps in the biosynthesis of monolignols, which serve as building blocks in the formation of plant lignin. The full-length cDNA of Ginkgo biloba CCR is 1178 bp and contains a 972 bp open reading frame (ORF) encoding a 323 amino acid protein. The deduced GbCCR protein showed high identities with other plant CCRs, and had closer relationship with Picea abies, sharing 56.3% homology. They both contain a common signature which is thought to be involved in the catalytic site of CCR. Southern blot analysis indicated that GbCCR belonged to a multi-gene family. The expression analysis by quantitative real-time polymerase chain reaction (QRT-PCR) showed that GbCCR was seen in a tissue specific manner in Ginkgo biloba; it had the highest expression in injured stems, and a high expression in four years old stems, while it had the lowest in endosperm. QRT-PCR analysis showed that GbCCR activity correlated with changes in transcription level of the GbCCR gene, and GbCCR activity was also positively correlated with total lignin accumulation in developments of Ginkgo stem.
10. coniferaldehyde + a reduced [NADPH-hemoprotein reductase] + dioxygen => 5-hydroxy-coniferaldehyde + an oxidized [NADPH-hemoprotein reductase] + H2O (EC 1.14.14; RXN-1142)
   enzyme: ferulate 5-hydroxylase [Populus trichocarpa], encoded by POPTR_0005s11950.1. Note: Ferulate-5-hydroxylase is the enzyme responsible for the last hydroxylation of the syringyl-type lignin precursors. The Populus trichocarpa gene PopF5H was found to be highly expressed in lignified tissues supporting its role in lignin biosynthesis. When placed under the control of the CaMV 35S promoter, the poplar F5H was able to complement the Arabidopsis thaliana fah1-2 mutation, which is defective in the accumulation of sinapic acid-derived metabolites, including the guaiacyl-syringyl lignin typical of angiosperms. Overexpression in wild-type A. thaliana substantially increased the level of syringyl units in lignins. These transgenic lines were also typified by substantial levels of S-units in root lignins, whereas these units are present in low amounts in wild-type A. thaliana. These results support the involvement of PopF5H in the biosynthesis of syringyl monolignols in Populus trichocarpa..
   enzyme: coniferyl aldehyde 5-hydroxylase [Arabidopsis thaliana], encoded by FAH1 (AT4G36220); evidence: PMID 10468559. Note: Although ferulate is a substrate of ferulate 5-hydroxylase when the enzyme was assayed in vitro, the Km for ferulate is 1000 times higher than that of coniferaldehyde and coniferalcohol.
   enzyme: coniferyl aldehyde 5-hydroxylase [Liquidambar styraciflua], encoded by AF139532; evidence: PMID 10430877. Note: A cDNA encoding a cytochrome P450 monooxygenase (LsM88) from sweetgum (Liquidambar styraciflua) xylem was cloned. Mass spectrometry-based functional analysis of LsM88 in yeast identified it as coniferyl aldehyde 5-hydroxylase (CAld5H). k(cat)/K(m) of CAld5H for coniferyl aldehyde was approximately 140 times greater than that for ferulate. More significantly, when coniferyl aldehyde and ferulate were present together, coniferyl aldehyde was a noncompetitive inhibitor (K(i) = 0.59 microM) of ferulate 5-hydroxylation, thereby eliminating the entire reaction sequence from ferulate to sinapate. In contrast, ferulate had no effect on coniferyl aldehyde 5-hydroxylation. 5-Hydroxylation also could not be detected for feruloyl-CoA or coniferyl alcohol. Therefore, in the presence of coniferyl aldehyde, ferulate 5-hydroxylation does not occur, and the syringyl monolignol can be synthesized only from coniferyl aldehyde.
11. S-adenosyl-L-methionine + 5-hydroxy-coniferaldehyde => H+ + S-adenosyl-L-homocysteine + sinapaldehyde (EC 2.1.1.68; RXN-1143)
   enzyme: Caffeic acid 3-O-methyltransferase [Medicago sativa], encoded by M63853; evidence: PMID 11169195, 12084826. Note: Measurement of relative O-methyltransferase activities against all potential substrates in the monolignol pathway in developing alfalfa stem extracts revealed activities in the order: caffeoyl CoA > caffeoyl alcohol > 5-hydroxyferulic acid > caffeoyl aldehyde > 5-hydroxyconiferyl alcohol > 5-hydroxyferuloyl CoA > 5-hydroxyconiferaldehyde > caffeic acid. Maxima for all activities occurred in the seventh internode. In stem extracts from transgenic alfalfa with antisense downregulated caffeoyl CoA O-methyltransferase (CCoAOMT), activities with all substrates except for the two coenzyme A esters were unaffected. In contrast, downregulation of caffeic acid O-methyltransferase (COMT) reduced activities against the non-esterifed substrates in the order: 5-hydroxyconiferyl alcohol > 5-hydroxyferulic acid and caffeoyl alcohol > caffeoyl aldehyde > caffeic acid > 5-hydroxyconiferaldehyde. Recombinant COMT expressed in Escherichia coli exhibited the highest V(max)/K(m) values with 5-hydroxyconiferaldehyde and caffeoyl aldehyde, and the lowest with caffeic acid. These results indicate that COMT is unlikely to methylate caffeic acid during lignin biosynthesis in vivo, and provide enzymatic evidence for an alternative pathway to monolignols involving methylation of caffeoyl aldehyde and/or caffeoyl alcohol by COMT. The 2.2-A crystal structure of COMT in complex with S-adenosyl-L-homocysteine (SAH) and ferulic acid (ferulate form), as well as the 2.4-A crystal structure of COMT in complex with SAH and 5-hydroxyconiferaldehyde, provided a structural understanding of the observed substrate preferences. These crystal structures identify residues lining the active site surface that contact the substrates.
   enzyme: caffeate O-methyltransferase [Lolium perenne], encoded by AF033538; evidence: PMID 20952635. Note: A candidate caffeic acid O-methyltransferase (OMT1) was identified in perennial ryegrass (Lolium perenne) with an in planta spatio-temporal expression pattern that correlate well with the developmental profile of lignin deposition. Downregulation of OMT1 using an RNA interference-mediated silencing strategy caused dramatic changes in lignin level and composition in transgenic perennial ryegrass plants grown under both glasshouse and field conditions. In CCR1-deficient perennial ryegrass plants, metabolic profiling indicates the redirection of intermediates both within and beyond the core phenylpropanoid pathway. The combined results strongly support a key role for the OMT1 gene product in the biosynthesis of both syringyl- and guaiacyl-lignin subunits in perennial ryegrass. Both field-grown OMT1-deficient and CCR1-deficient perennial ryegrass plants showed enhanced digestibility without obvious detrimental effects on either plant fitness or biomass production. This highlights the potential of metabolic engineering not only to enhance the forage quality of grasses but also to produce optimal feedstock plants for biofuel production.
   enzyme: Caffeic acid 3-O-methyltransferase [Panicum virgatum], encoded by Pavirv00050859m; evidence: PMID 21321194. Note: Down-regulation of the switchgrass caffeic acid O-methyltransferase transcript abundance was mediated by RNA interference. The two most strongly down-regulated lines had 2225% and 2528% residual enzyme activity, respectively, depending on the substrates used (5-OH coniferaldehyde and caffeyl aldehyde). Decreases lignin content modestly, reduces the syringyl:guaiacyl lignin monomer ratio. Transgenic lines showed significant reduction in their acetyl bromide (AcBr) lignin content, syringyl (S) and guaiacyl (G) lignin monomer content, and S/G ratios for whole tillers (including stem, leaf, and sheath).
   enzyme: 5-hydroxy coniferaldehyde o-methyltransferase [Arabidopsis thaliana], encoded by OMT1 (AT5G54160); evidence: PMID 10700397, 12777055. Note: This enzyme has been shown to act as a 3'-O-methyltransferase on a variety of substrates, based both on in vitro assays and mutant phenotypes. The substrates characterized to date are quercetin [PMID 10700397, 12777055], myricetin, and caffeic acid, 5-OH-ferulic acid, 5-OH-coniferaldehyde, and 5-OH-coniferyl alcohol. Another papers identifies the enzyme as a flavonol 3'-methyltransferase.
12. sinapaldehyde + NADPH + H+ => sinapyl alcohol + NADP+ (EC 1.1.1.195; RXN-1125)
   enzyme: Sinapyl-alcohol dehydrogenase [Nicotiana attenuata], encoded by JQ004402.1, JN997447.1; evidence: PMID 22645069. Note: Silencing two CINNAMYL ALCOHOL DEHYDROGENASE (CAD) genes (JN997447.1, JQ004402.1) in Nicotiana attenuata produced plants (ir-CAD) with thin, red-pigmented stems, low CAD and sinapyl alcohol dehydrogenase activity, low lignin contents, and rubbery, structurally unstable stems when grown in the glasshouse (GH). However, when planted into their native desert habitat, ir-CAD plants produced robust stems that survived wind storms as well as the wild-type plants. Despite efficient silencing of NaCAD transcripts and enzymatic activity, field-grown ir-CAD plants had delayed and restricted spread of red stem pigmentation, a color change reflecting blocked lignification by CAD silencing, and attained wild-type-comparable total lignin contents. The rubbery GH phenotype was largely restored when field-grown ir-CAD plants were protected from wind, herbivore attack, and ultraviolet B exposure and grown in restricted rooting volumes; conversely, it was lost when ir-CAD plants were experimentally exposed to wind, ultraviolet B, and grown in large pots in growth chambers. Transcript and liquid chromatography-electrospray ionization-time-of-flight analysis revealed that these environmental stresses enhanced the accumulation of various phenylpropanoids in stems of field-grown plants; gas chromatography-mass spectrometry and nuclear magnetic resonance analysis revealed that the lignin of field-grown ir-CAD plants had GH-grown comparable levels of sinapaldehyde and syringaldehyde cross-linked into their lignins. Additionally, field-grown ir-CAD plants had short, thick stems with normal xylem element traits, which collectively enabled field-grown ir-CAD plants to compensate for the structural deficiencies associated with CAD silencing.
   enzyme: sinapyl alcohol dehydrogenase [Arabidopsis thaliana], encoded by AtCAD5 (AT4G34230); evidence: PMID 14745009, 1643282
   enzyme: cinnamyl-alcohol dehydrogenase [Arabidopsis thaliana], encoded by AT4G37990; evidence: PMID 11038530. Note: The Arabidopsis enzyme (encoded by ELI3-2, At4G37990) was expressed in E. coli. The recombinant enzyme was assayed in vitro. The best substrate was 2-methoxybenzaldehyde, followed by 3-methoxybenzaldehyde, salicylaldehyde, and benzaldehyde. Low but measurable activity was detected for cinnamaldehyde, 4-coumaraldehyde, coniferaldehyde, and sinapaldehyde. Despite of sequence similarity with mannitol dehydrogenase, the Arabidopsis enzyme had no activity towards mannitol. The enzyme had an absolute requirement for NADPH as cofactor; NADH could not substitute for NADPH.
   enzyme: cinnamyl-alcohol dehydrogenase [Arabidopsis thaliana], encoded by AT2G21890, AT2G21730; evidence: PMID 14745009. Note: Has low cinnamyl alcohol dehydrogenase (CAD) activity, compared to AtCAD4 and AtCAD5.
   enzyme: cinnamyl alcohol dehydrogenase, putative, expressed [Oryza sativa], encoded by LOC_Os02g09490; evidence: PMID 16443696, 21912859. Note: Cinnamyl alcohol dehydrogenase (CAD) catalyzes the last step of monolignol biosynthesis. The rice genome contains 12 CAD-like genes, and whereas the proteins encoded by OsCAD2 and OsCAD7 are known to function in monolignol biosynthesis, the degree to which these enzymes contribute to this process and the involvement of the enzymes encoded by the remaining ten genes is unclear. Among the OsCAD genes analyzed, OsCAD2, an enzyme belonging to the bona fide CAD phylogenetic group, was the most abundantly expressed gene in the uppermost internode, and was expressed at levels that were more than seven times greater than those of the second most abundantly expressed gene, OsCAD1. Promoter-GUS analysis of OsCAD2 (pCAD::GUS) in the internode, sheath, and roots revealed that GUS expression was strong in tissues that accumulated high levels of lignin. Furthermore, expression always preceded lignin accumulation, showing the tight correlation between OsCAD2 expression and monolignol biosynthesis. Additionally, expression of pCAD::GUS was well synchronized with that of rice caffeic acid 3-O-methyltransferase (OsCOMT::GUS), suggesting that the two enzymes function cooperatively during monolignol biosynthesis. Co-expression network analysis of eight OsCAD genes further revealed that, among the OsCAD genes, expression of OsCAD2 was most tightly associated with the transcription of lignin biosynthesis-related genes. These results suggest that OsCAD2 is largely responsible for monolignol biosynthesis in rice, which is similar to that indicated for the predominant role of other plant bona fide CAD protein to monolignol biosynthesis.
   enzyme: Cinnamyl alcohol dehydrogenase [Triticum aestivum], encoded by GU563724.1; evidence: PMID 20400532. Note: Cinnamyl alcohol dehydrogenase (CAD) catalyses the final step in the biosynthesis of monolignols. A genome-wide data mining in the wheat EST database revealed another 10 CAD-like homologues, namely TaCAD2 to TaCAD11. A phylogenetic analysis showed that TaCAD1 belonged to the bona fide CAD group involved in lignin synthesis. RNA gel blot analysis revealed only single band for TaCAD1, which was highly expressed in stem, with quite low expression in leaf and undetectable expression in root. Recombinant TaCAD1 protein used coniferyl aldehyde as the most favoured substrate, also showed high efficiencies toward sinapyl and p-coumaryl aldehydes. TaCAD1 was an enzyme being pH-dependent and temperature-sensitive, and showing a typical random catalysing mechanism. At the milky stage of wheat, TaCAD1 mRNA abundance, protein level and enzyme activity in stem tissues were higher in a lodging-resistant cultivar (H4546) than in lodging-sensitive cultivar (C6001). These properties were correlated to the lignin contents and lodging indices of the two cultivars. These data suggest that TaCAD1 is the predominant CAD in wheat stem for lignin biosynthesis and is critical for lodging resistance.
   enzyme: sinapyl alcohol dehydrogenase [Populus trichocarpa], encoded by SAD; evidence: PMID 11449052. Note: Please note that this protein was characterized from Populus tremuloides (Taxonomy ID: 3693). Sinapyl alcohol, a syringyl monolignol is found primarily in angiosperms. While it was thought that cinnamyl alcohol dehydrogenase catalyzed the reduction of both coniferaldehyde and sinapaldehyde, a novel sad gene has been isolated from the developing xylem of aspen coding for a sinapyl alcohol dehydrogenase that can exclusively catalyze the reduction of sinapaldehyde to sinapyl alcohol.
   enzyme: cinnamyl-alcohol dehydrogenase [Arabidopsis thaliana], encoded by AT4G37980; evidence: PMID 14745009. Note: Has cinnamyl alcohol dehydrogenase (CAD) activity, albeit low.
   enzyme: sinapyl-alcohol dehydrogenase [Panicum virgatum], encoded by Pavirv00006902m; evidence: PMID 21298014. Note: Cinnamyl alcohol dehydrogenase (CAD) catalyzes the last step in monolignol biosynthesis and genetic evidence indicates CAD deficiency in grasses both decreases overall lignin, alters lignin structure and increases enzymatic recovery of sugars. To ascertain the effect of CAD downregulation in switchgrass, RNA mediated silencing of CAD was induced through Agrobacterium mediated transformation of cv. "Alamo" with an inverted repeat construct containing a fragment derived from the coding sequence of PviCAD2. The resulting primary transformants accumulated less CAD RNA transcript and protein than control transformants and were demonstrated to be stably transformed with between 1 and 5 copies of the T-DNA. CAD activity against coniferaldehyde, and sinapaldehyde in stems of silenced lines was significantly reduced as was overall lignin and cutin. When stained with the lignin and cutin specific stain phloroglucinol-HCl the staining intensity of one line indicated greater incorporation of hydroxycinnamyl aldehydes in the lignin.
